GEA1 (SGD:S000003792)
Organism: Saccharomyces cerevisiae S288C
Type: Gene Ontology causal activity model

Annotated activities:
- GEA1 has guanyl-nucleotide exchange factor activity [PMID 10430582]
- GEA1 acts in macroautophagy [PMID 20444982]
- GEA1 acts in endoplasmic reticulum to Golgi vesicle-mediated transport [PMID 11493664]
- GEA1 acts in actin cytoskeleton organization [PMID 14668359]
- GEA1 acts in intra-Golgi vesicle-mediated transport [PMID 11493664]
- GEA1 acts in retrograde vesicle-mediated transport, Golgi to endoplasmic reticulum [PMID 11294905]
Other statements:
- GEA1 (located in Golgi cis cisterna) [PMID 11294905]
- GEA1 (located in cellular bud) [PMID 26928762]